Ortholog: 1,4-alpha-glucan branching enzyme
KEGG ortholog K00700
Symbol: GBE1, glgB
EC: 2.4.1.18

Reactions catalysed
  Amylose <=> Starch (R02110)

Pathways
  Starch and sucrose metabolism (map00500)
  Metabolic pathways (map01100)
  Biosynthesis of secondary metabolites (map01110)

Modules
  Trehalose biosynthesis, D-glucose-1P => trehalose (M00565)
  Glycogen biosynthesis, glucose-1P => glycogen/starch (M00854)

Diseases
  Glycogen storage disease (H00069)
  Hepatic glycogen storage disease (H01760)
  Muscle glycogen storage disease (H01762)
  Glycogen storage disease type IV (H01942)

Functional classification
  KEGG Orthology (KO) > Brite Hierarchies > Protein families: signaling and cellular processes > Exosome
  Enzymes > 2. Transferases > 2.4  Glycosyltransferases > 2.4.1  Hexosyltransferases > 2.4.1.18  1,4-alpha-glucan branching enzyme
  Exosome > Exosomal proteins > Exosomal proteins of other body fluids (saliva and urine)

Genes in model organisms
  Homo sapiens (human): GBE1
  Mus musculus (house mouse): Gbe1
  Drosophila melanogaster (fruit fly): AGBE
  Caenorhabditis elegans (nematode): T04A8.7
  Saccharomyces cerevisiae (budding yeast): GLC3
  Arabidopsis thaliana (thale cress): SBE2.1, EMB2729, SBE2.2
  Escherichia coli K-12 MG1655: glgB
  Bacillus subtilis subsp. subtilis 168: glgB
  Rattus norvegicus (rat): Gbe1
  Danio rerio (zebrafish): gbe1a, gbe1b
  Oryza sativa japonica (Japanese rice): 4329532, 4335763, 4341008, Q-enzyme
  Mycobacterium tuberculosis H37Rv: glgB
  Pseudomonas aeruginosa PAO1: glgB
  Synechocystis sp. PCC 6803: glgB

Cross-references
  COG: COG0296
  GO: 0003844
  CAZy: GH13 CBM48

References
  Thon VJ et al. Isolation of human glycogen branching enzyme cDNAs by screening complementation in yeast. J Biol Chem 268:7509-13 (1993) PMID:8463281
  Baecker PA et al. Biosynthesis of bacterial glycogen. Primary structure of Escherichia coli 1,4-alpha-D-glucan:1,4-alpha-D-glucan 6-alpha-D-(1, 4-alpha-D-glucano)-transferase as deduced from the nucleotide sequence of the glg B gene. J Biol Chem 261:8738-43 (1986) PMID:3013861
